2,6-diisocyanatotoluene
Cavia porcellus, Comparative Toxicogenomics Database, MeSH C026942

2,6-diisocyanatotoluene binds to protein:
- HBB (PMID 8728499)
